Candidate Homo sapiens genes, from OCR of the figure and alias matching: FOXO1, FOXO3, FOXO4, MTOR, FOXO6, RPTOR

Caption: Involvement of autophagy in diabetogenic effects of chronic exposure with inorganic arsenic and the use of HFD simultaneously. Macroautophagy is inhibited by insulin amino acid-mTOR signaling pathway in short- or long-term patterns. Short-term inhibition can be generated through mTORC1 by preventing ULK1 and long-term inhibition is achieved through FoxO transcription factors (subgroup of the Forkhead family of transcription factors) controlling the transcription of genes involved in autophagy. FoxO is phosphorylated and inhibited by insulin-induced action of PKB (Protein kinase B). Continuous intake of energy and nutritional stress inhibit autophagy that causes metabolic stress, insulin resistance, and type 2 diabetes. In particular, the hypothesis is posed that considering the role of arsenic in the induction of autophagy, it can be argued that reduced insulin resistance in HFD − As diabetes is mediated by autophagy upregulation.
Paper: Autophagy upregulation as a possible mechanism of arsenic induced diabetes. Marzieh Zeinvand-Lorestani, et al. Sci Rep. 2018;8:11960. PMC6086829, F1
Pathway figure: Involvement of autophagy in diabetogenic effects of chronic exposure with inorganic arsenic and the use of HFD simultaneously
